(2S,3S)-3-hydroxy-2-methylbutanoyl-CoA = (2E)-2-methylbut-2-enoyl-CoA + H2O
Rhea reaction RHEA:31119

Left side:
- (2S,3S)-3-hydroxy-2-methylbutanoyl-CoA [(2S,3S)-3-hydroxy-2-methylbutanoyl-CoA(4−)]: CHEBI:57312; formula C26H40N7O18P3S, charge -4; SMILES C[C@H](O)[C@H](C)C(=O)SCCNC(=O)CCNC(=O)[C@H](O)C(C)(C)COP(=O)([O-])OP(=O)([O-])OC[C@H]1O[C@@H](n2cnc3c(N)ncnc32)[C@H](O)[C@@H]1OP(=O)([O-])[O-]
Right side:
- (2E)-2-methylbut-2-enoyl-CoA [2-methylcrotonoyl-CoA(4−)]: CHEBI:57337; formula C26H38N7O17P3S, charge -4; SMILES C/C=C(\C)C(=O)SCCNC(=O)CCNC(=O)[C@H](O)C(C)(C)COP(=O)([O-])OP(=O)([O-])OC[C@H]1O[C@@H](n2cnc3c(N)ncnc32)[C@H](O)[C@@H]1OP(=O)([O-])[O-]
- H2O [water]: CHEBI:15377; formula H2O, charge 0; SMILES O
Reaction SMILES (left to right): C[C@H](O)[C@H](C)C(=O)SCCNC(=O)CCNC(=O)[C@H](O)C(C)(C)COP(=O)([O-])OP(=O)([O-])OC[C@H]1O[C@@H](N2C=NC3=C2N=CN=C3N)[C@H](O)[C@@H]1OP(=O)([O-])[O-]>>C/C=C(\C)C(=O)SCCNC(=O)CCNC(=O)[C@H](O)C(C)(C)COP(=O)([O-])OP(=O)([O-])OC[C@H]1O[C@@H](N2C=NC3=C2N=CN=C3N)[C@H](O)[C@@H]1OP(=O)([O-])[O-].[H]O[H]
Status: approved, chemically balanced.
Cross-references: Reactome R-HSA-70830.4; KEGG R04204; MetaCyc TIGLYLCOA-HYDROXY-RXN

Enzymes curated in Swiss-Prot (6 proteins, 6 organisms):
- Cavia porcellus (Guinea pig): EHHADH, Peroxisomal bifunctional enzyme (P55100; physiological direction right-to-left; by similarity)
- Danio rerio (Zebrafish) (Brachydanio rerio): ehhadh, Peroxisomal bifunctional enzyme (Q6NYL3; physiological direction right-to-left; by similarity)
- Homo sapiens (Human): EHHADH, Peroxisomal bifunctional enzyme (Q08426; physiological direction right-to-left; by similarity)
- Mus musculus (Mouse): Ehhadh, Peroxisomal bifunctional enzyme (Q9DBM2; physiological direction right-to-left; by similarity)
- Pongo abelii (Sumatran orangutan) (Pongo pygmaeus abelii): EHHADH, Peroxisomal bifunctional enzyme (Q5R5M8; physiological direction right-to-left; by similarity)
- Rattus norvegicus (Rat): Ehhadh, Peroxisomal bifunctional enzyme (P07896; physiological direction right-to-left; curator inference; PMID:23351063)
